L-lysine biosynthesis via DAP pathway in Chelativorans sp. (strain BNC1)

Class: Amino-acid biosynthesis

Sub-pathway: (S)-tetrahydrodipicolinate from L-aspartate
Step 3 of 4: 4-hydroxy-tetrahydrodipicolinate synthase, gene dapA (Meso_0941), UniProt Q11JT7, EC 4.3.3.7
  L-aspartate 4-semialdehyde + pyruvate = (2S,4S)-4-hydroxy-2,3,4,5-tetrahydrodipicolinate + H2O + H(+) [RHEA:34171]
  Location: Cytoplasm
  Function: Catalyzes the condensation of (S)-aspartate-beta-semialdehyde [(S)-ASA] and pyruvate to 4-hydroxy-tetrahydrodipicolinate (HTPA).
  Evidence for the pathway: by sequence model
Step 4 of 4: 4-hydroxy-tetrahydrodipicolinate reductase, gene dapB (Meso_3592), UniProt Q11CB4, EC 1.17.1.8
  (S)-2,3,4,5-tetrahydrodipicolinate + NAD(+) + H2O = (2S,4S)-4-hydroxy-2,3,4,5-tetrahydrodipicolinate + NADH + H(+) [RHEA:35323]
  (S)-2,3,4,5-tetrahydrodipicolinate + NADP(+) + H2O = (2S,4S)-4-hydroxy-2,3,4,5-tetrahydrodipicolinate + NADPH + H(+) [RHEA:35331]
  Location: Cytoplasm
  Function: Catalyzes the conversion of 4-hydroxy-tetrahydrodipicolinate (HTPA) to tetrahydrodipicolinate.
  Evidence for the pathway: by sequence model

Sub-pathway: LL-2,6-diaminopimelate from (S)-tetrahydrodipicolinate (succinylase route)
Step 1 of 3: 2,3,4,5-tetrahydropyridine-2,6-dicarboxylate N-succinyltransferase, gene dapD (Meso_0387), UniProt Q11LD4, EC 2.3.1.117
  (S)-2,3,4,5-tetrahydrodipicolinate + succinyl-CoA + H2O = (S)-2-succinylamino-6-oxoheptanedioate + CoA [RHEA:17325]
  Location: Cytoplasm
  Evidence for the pathway: by sequence model
Step 3 of 3: Succinyl-diaminopimelate desuccinylase, gene dapE (Meso_0389), UniProt Q11LD2, EC 3.5.1.18
  N-succinyl-(2S,6S)-2,6-diaminopimelate + H2O = (2S,6S)-2,6-diaminopimelate + succinate [RHEA:22608]
  Cofactors: Zn(2+), Co(2+)
  Function: Catalyzes the hydrolysis of N-succinyl-L,L-diaminopimelic acid (SDAP), forming succinate and LL-2,6-diaminopimelate (DAP), an intermediate involved in the bacterial biosynthesis of lysine and meso-diaminopimelic acid, an essential component of bacterial cell walls.
  Evidence for the pathway: by sequence model

Sub-pathway: DL-2,6-diaminopimelate from LL-2,6-diaminopimelate
Step 1 of 1: Diaminopimelate epimerase, gene dapF (Meso_3391), UniProt Q11CW3, EC 5.1.1.7
  (2S,6S)-2,6-diaminopimelate = meso-2,6-diaminopimelate [RHEA:15393]
  Location: Cytoplasm
  Function: Catalyzes the stereoinversion of LL-2,6-diaminopimelate (L,L-DAP) to meso-diaminopimelate (meso-DAP), a precursor of L-lysine and an essential component of the bacterial peptidoglycan.
  Evidence for the pathway: by sequence model
